3-hydroxy-L-kynurenine:glyoxylate aminotransferase (cyclizing)
KEGG reaction R12693

Equation
3-Hydroxy-L-kynurenine + Glyoxylate <=> Xanthurenic acid + Glycine + H2O

Compounds
H2O (C00001, H2O)
Glycine (C00037, C2H5NO2)
Glyoxylate (C00048, C2H2O3)
Xanthurenic acid (C02470, C10H7NO4)
3-Hydroxy-L-kynurenine (C03227, C10H12N2O4)

Enzymes
kynurenine---glyoxylate transaminase (EC 2.6.1.63)

Comment
two-step reaction (see R12694+R03954)
